ZFPM1: innate immunity interactions
Curated in InnateDB. Organism: Homo sapiens.

- GSK3B interacts with ZFPM1 (physical association). coimmunoprecipitation, epithelial cell, embryonic kidney cell line, PMID 21988832; affinity chromatography technology, PMID 21988832
- ZFPM1 interacts with GATA2 (physical association; GATA2 dna). chromatin immunoprecipitation assay, lymphocyte, chronic myeloid leukemia cell line, PMID 28216155
- ZFPM1 interacts with SLC4A1 (physical association; SLC4A1 dna). chromatin immunoprecipitation assay, lymphocyte, chronic myeloid leukemia cell line, PMID 28216155
- ZFPM1 interacts with SPI1 (transcriptional regulation; SPI1 dna). chromatin immunoprecipitation assay, lymphocyte, chronic myeloid leukemia cell line, PMID 28216155